Urea degradation in Sporosarcina pasteurii (Bacillus pasteurii)

Class: Nitrogen metabolism

Sub-pathway: CO(2) and NH(3) from urea (urease route)
Step 1 of 1: Urease subunit gamma, gene ureA, UniProt P41022, EC 3.5.1.5
  urea + 2 H2O + H(+) = hydrogencarbonate + 2 NH4(+) [RHEA:20557]
  Location: Cytoplasm
  Evidence for the pathway: by sequence model
Step 1 of 1: Urease subunit beta, gene ureB, UniProt P41021, EC 3.5.1.5
  urea + 2 H2O + H(+) = hydrogencarbonate + 2 NH4(+) [RHEA:20557]
  Location: Cytoplasm
  Evidence for the pathway: by sequence model
Step 1 of 1: Urease subunit alpha, gene ureC, UniProt P41020, EC 3.5.1.5
  urea + 2 H2O + H(+) = hydrogencarbonate + 2 NH4(+) [RHEA:20557] PMID:30969470
  Cofactors: Ni cation
  Regulation: Inhibited by fluoride.
  Location: Cytoplasm
  Evidence for the pathway: by sequence model
